Rad21 (MGI:MGI:108016)
Organism: Mus musculus
Type: Gene Ontology causal activity model

Annotated activities:
- Rad21 acts causally upstream of or within chromatin looping (occurs in cellular_component; occurs in oocyte) [mutant phenotype: PMID 32328639]
- Rad21 has protein binding; input Mta3; occurs in ovary [physical interaction: PMID 22075476]
Other statements:
- Rad21 (located in chromatin) [direct assay: PMID 23920377]
- Rad21 (located in chromosome, centromeric region (part of embryonic stem cell; existence starts and ends during mitotic prometaphase)) [direct assay: PMID 26919979]
- Rad21 (located in condensed nuclear chromosome (part of spermatocyte)) [direct assay: PMID 24797475]
- Rad21 (part of cohesin complex (part of ovary)) [direct assay: PMID 22419665]